Phenylalanine metabolism in Kluyveromyces marxianus
Subsystem of Kluyveromyces_marxianus-GEM, a genome-scale metabolic model of Kluyveromyces marxianus. It holds 11 reactions and 18 genes.

1. 2-phenylacetamide amidohydrolase (r_0798), EC 3.5.1.4
   2-phenylacetamide + H2O => ammonium + phenylacetic acid  (cytoplasm)
   Genes: KLMA_50328 or amdS or amdS or amdS

2. Phenylacetaldehyde:NAD+ oxidoreductase (r_0801), EC 1.2.1.5, 1.2.1.39
   H2O + NAD + phenylacetaldehyde <=> 2 H+ + NADH + phenylacetic acid  (cytoplasm)
   Genes: ALD2 or ALD4 or ALD5 or ALD6 or aldA

3. Aldehyde:NADP+ oxidoreductase (r_0803), EC 1.2.1.5
   H2O + NADP(+) + phenylacetaldehyde <=> 2 H+ + NADPH + phenylacetic acid  (cytoplasm)
   Genes: ALD2 or ALD4 or ALD5 or ALD6 or aldA

4. L-Phenylalanine:2-oxoglutarate aminotransferase (r_0800), EC 2.6.1.1, 2.6.1.5, 2.6.1.9, 2.6.1.57
   2-oxoglutarate + L-phenylalanine <=> keto-phenylpyruvate + L-glutamate  (cytoplasm)
   Genes: AAT1 or AAT2 or ARO8 or ARO8

5. phenylpyruvate carboxy-lyase (phenylacetaldehyde-forming) (r_0799), EC 4.1.1.43, 4.1.1.-
   H+ + keto-phenylpyruvate => CO2 + phenylacetaldehyde  (cytoplasm)
   Genes: ARO10

6. aldehyde dehydrogenase (2-phenylethanol, NAD) (r_0834)
   H+ + NADH + phenylacetaldehyde => 2-phenylethanol + NAD  (cytoplasm)
   Genes: ADH1 or ADH2 or ADH3 or ADH4 or SFA1

7. alcohol acetyltransferase (phenylethanol alcohol) (r_0833)
   2-phenylethanol + acetyl-CoA => CoA + phenethyl acetate  (cytoplasm)
   Genes: ATF1

8. aldehyde dehydrogenase (2-phenylethanol, NADP) (r_0836)
   H+ + NADPH + phenylacetaldehyde => 2-phenylethanol + NADP(+)  (cytoplasm)
   Genes: ADH6

9. Phenylacetaldehyde:NAD+ oxidoreductase (r_0802), EC 1.2.1.5, 1.2.1.39
   H2O + NAD + phenylacetaldehyde <=> 2 H+ + NADH + phenylacetic acid  (mitochondrion)
   Genes: ALD2 or ALD4 or ALD5 or ALD6 or aldA

10. Aldehyde:NADP+ oxidoreductase (r_0804), EC 1.2.1.5
   H2O + NADP(+) + phenylacetaldehyde <=> 2 H+ + NADPH + phenylacetic acid  (mitochondrion)
   Genes: ALD2 or ALD4 or ALD5 or ALD6 or aldA

11. aldehyde dehydrogenase (2-phenylethanol, NAD) (r_0835)
   H+ + NADH + phenylacetaldehyde => 2-phenylethanol + NAD  (mitochondrion)
   Genes: ADH1 or ADH2 or ADH3 or ADH4